MNXR149049: R04951

Reaction: glycine (MNXM29) + R-S-Alanine (MNXM726965) = R-S-Cysteinylglycine (MNXM726749) + H2O (WATER)
Not balanced or not checked.
EC numbers: 3.4.11.1 (leucyl aminopeptidase); 3.4.11.2 (membrane alanyl aminopeptidase); 3.4.11.23 (PepB aminopeptidase); 3.4.11.5 (prolyl aminopeptidase); 3.4.13.-

The same reaction in each source database:
- ModelSEED rxn12003 (R04951; aminopeptidase): H2O + R-S-Cysteinylglycine = Glycine + R-S-Alanine
- ModelSEED rxn31689 (cytosol aminopeptidase; R04951_c; aminopeptidase): H2O + R-S-Cysteinylglycine = Glycine + R-S-Alanine
